Marchf7 (membrane associated ring-CH-type finger 7)
Mus musculus, UbiBrowser, known E3 ligase substrates

E3 family: RING

Substrates (1):
- Marchf7 (membrane associated ring-CH-type finger 7): PMID 22199232
